Relations of Homo sapiens NMRK1 in Recon X, through Pathway Commons
These relations were computed from reaction records, so a cited paper may support only one of the underlying steps.

NMRK1 catalyses a step that follows the step catalysed by PNP [PMID 9030766, 14704851, 15137942].
NMRK1 catalyses a step that precedes the step catalysed by NMNAT2 [PMID 8809081, 10613898, 12359228, 14516279, 15137942, 16118205 and 4 more]; NMNAT3 [PMID 15137942, 17402747].
NMRK1 controls consumption of N-ribosylnicotinamide [PMID 8809081, 10613898, 15137942, 17914902, 19531469, 21504897].
NMRK1 controls production of NMN(-) [PMID 8809081, 10613898, 15137942, 17914902, 19531469, 21504897].